dermatan sulfate degradation (metazoa) (MetaCyc pathway)

1 reaction in ModelSEED biochemistry, ordered through shared intermediates.

1. Dermatan-Sulfate <=> Sulfate + N-Acetyl-beta-D-galactosamine + IdoA
  unnamed reaction, rxn42545

Classes: Glycan Degradation; Glycosaminoglycan Degradation; Polysaccharide Degradation; Polymeric Compound Degradation; Glycan Pathways; Carbohydrate Degradation; Degradation/Utilization/Assimilation